Organism: Homo sapiens
Source: HGNC, functional category of intercellular communication
Parent category: cell surface ligand

Members (10):
CD274, CD276, CD80, CD86, HHLA2, ICOSLG, NCR3LG1, PDCD1LG2, VSIR, VTCN1

Category: b7 family